MNXR102468: Delta5 desaturase (18:1(11Z)/18:3(5Z,9Z,12Z)) (PE)

Reaction: 2 NADH + 1-(11Z-octadecenoyl)-2-(9Z,12Z-octadecadienoyl)-sn-glycero-3-phosphoethanolamine + O2 = Phosphatidylethanolamine (18:1(11Z)/18:3(5Z,9Z,12Z)) + 2 NAD(+) + 2 H2O
Not balanced or not checked.
Compounds:
- NADH (MNXM10; chebi:57945), C21H27N7O14P2, charge -2, SMILES NC(=O)C1=CN([C@@H]2O[C@H](COP(=O)([O-])OP(=O)([O-])OC[C@H]3O[C@@H](N4C=NC5=C4N=CN=C5N)[C@H](O)[C@@H]3O)[C@@H](O)[C@H]2O)C=CC1
- 1-(11Z-octadecenoyl)-2-(9Z,12Z-octadecadienoyl)-sn-glycero-3-phosphoethanolamine (MNXM71650; slm:000031024), C41H76NO8P, charge 0, SMILES CCCCC/C=C\C/C=C\CCCCCCCC(=O)O[C@H](COC(=O)CCCCCCCCC/C=C\CCCCCC)COP(=O)([O-])OCC[NH3+]
- O2 (MNXM735438; chebi:15379), O2, charge 0, SMILES O=O
- Phosphatidylethanolamine (18:1(11Z)/18:3(5Z,9Z,12Z)) (MNXM145917; biggM:pe18111Z1835Z9Z12Z)
- NAD(+) (MNXM8; chebi:57540), C21H26N7O14P2, charge -1, SMILES NC(=O)C1=CC=C[N+]([C@@H]2O[C@H](COP(=O)([O-])OP(=O)([O-])OC[C@H]3O[C@@H](N4C=NC5=C4N=CN=C5N)[C@H](O)[C@@H]3O)[C@@H](O)[C@H]2O)=C1
- H2O (WATER; mnx:WATER), H2O, charge 0, SMILES [H]O[H]

The same reaction in each source database:
- BiGG PED5DS18111Z1835Z9Z12Z (Delta5 desaturase (18:1(11Z)/18:3(5Z,9Z,12Z)) (PE)): 2 H2O H2O + 2 Nicotinamide adenine dinucleotide + Phosphatidylethanolamine (18:1(11Z)/18:3(5Z,9Z,12Z)) = 2 Nicotinamide adenine dinucleotide - reduced + O2 O2 + Phosphatidylethanolamine (18:1(11Z)/18:2(9Z,12Z))
- ModelSEED rxn35012 (delta5 desaturase (18:1(11Z)/18:3(5Z,9Z,12Z)) (PE); R_PED5DS18111Z1835Z9Z12Z): 2 NADH + O2 + 2 H+ + phosphatidylethanolamine (18:1(11Z)/18:2(9Z,12Z)) = 2 H2O + 2 NAD + phosphatidylethanolamine (18:1(11Z)/18:3(5Z,9Z,12Z))
